EC 6.3.1.10: adenosylcobinamide-phosphate synthase (BRENDA)
Reaction: ATP + adenosylcobyric acid + (R)-1-aminopropan-2-ol = ADP + phosphate + adenosylcobinamide
Class: Ligases > Forming carbon-nitrogen bonds > Acid—ammonia (or amine) ligases (amide synthases)
Synonyms: AdoCbi-P synthase, AdoCbi-P synthetase, CbiB, CbiB synthetase
BRENDA pathways: vitamin B12 metabolism
KEGG pathways: Porphyrin metabolism
MetaCyc pathways: adenosylcobinamide-GDP biosynthesis from cobyrinate a,c-diamide; adenosylcobinamide-GDP salvage from cobinamide II; superpathway of adenosylcobalamin salvage from cobinamide II

Warren, M.J.; Raux, E.; Schubert, H.L.; Escalante-Semerena, J.C. The biosynthesis of adenosylcobalamin (vitamin B12) (2002), Nat. Prod. Rep., 19, 390-412.
Organisms: Salmonella enterica
Natural substrates and products: CbiB is involved in the anaerobic cobalamin/cobinamide biosynthesis pathway
Substrates and products: ATP + adenosylcobyric acid + (R)-1-aminopropan-2-yl phosphate -> ADP + phosphate + adenosylcobinamide phosphate (amide bond formation, the substrate for CbiB is not aminopropanol but its phosphate)

Cheong, C.G.; Bauer, C.B.; Brushaber, K.R.; Escalante-Semerena, J.C.; Rayment, I. Three-dimensional structure of the L-threonine-O-3-phosphate decarboxylase (CobD) enzyme from Salmonella enterica (2002), Biochemistry, 41, 4798-4808.
Organisms: Salmonella enterica
Natural substrates and products: ATP + adenosylcobyric acid + (R)-1-aminopropan-2-ol -> ADP + phosphate + adenosylcobinamide; ATP + adenosylcobyric acid + (R)-1-aminopropan-2-yl phosphate -> ADP + phosphate + adenosylcobinamide phosphate

Woodson, J.D.; Zayas, C.L.; Escalante-Semerena, J.C. A new pathway for salvaging the coenzyme B12 precursor cobinamide in archaea requires cobinamide-phosphate synthase (CbiB) enzyme activity (2003), J. Bacteriol., 185, 7193-7201.
Organisms: Halobacterium sp., Halobacterium sp. NRC-1
Reaction and mechanism: ATP + adenosylcobyric acid + (R)-1-aminopropan-2-yl phosphate = ADP + phosphate + adenosylcobinamide phosphate (this enzyme forms part of the anaerobic cobalamin biosynthesis pathway, one of the substrates for this reaction, (R)-1-aminopropan-2-yl phosphate, is produced by CobD, EC 4.1.1.81, threonine phosphate decarboxylase) [Halobacterium sp.]
Natural substrates and products: CbiB is involved in a salvaging pathway for cobinamide [Halobacterium sp., Halobacterium sp. NRC-1]
Substrates and products: ATP + adenosylcobyric acid + (R)-1-aminopropan-2-yl phosphate -> ADP + phosphate + adenosylcobinamide phosphate [Halobacterium sp., Halobacterium sp. NRC-1]
Variants: the cbiB in-frame deletion mutant strain JE6791 does not salvage cobinamide [Halobacterium sp.]
Cloning: cbiB gene, complementation studies [Halobacterium sp.]
Names used: AdoCbi-P synthase [Halobacterium sp.]; CbiB [Halobacterium sp.]

Zayas, C.L.; Claas, K.; Escalante-Semerena, J.C. The CbiB protein of Salmonella enterica is an integral membrane protein involved in the last step of the de novo corrin ring biosynthetic pathway (2007), J. Bacteriol., 189, 7697-7708.
Organisms: Salmonella enterica, Salmonella enterica LT2
Protein: cbiB (Q05600) (serovar typhimurium LT2) [Salmonella enterica, Salmonella enterica LT2]
Substrates and products: ATP + ethanolamine phosphate -> norcobalamin + ? [Salmonella enterica, Salmonella enterica LT2]; L-threonine-phosphate is not a substrate [Salmonella enterica, Salmonella enterica LT2]
Names used: AdoCbi-P synthase [Salmonella enterica]; CbiB [Salmonella enterica]

Gray, M.J.; Tavares, N.K.; Escalante-Semerena, J.C. The genome of Rhodobacter sphaeroides strain 2.4.1 encodes functional cobinamide salvaging systems of archaeal and bacterial origins (2008), Mol. Microbiol., 70, 824-836.
Organisms: Cereibacter sphaeroides, Halobacterium sp., Halobacterium sp. NRC-1, Methanosarcina mazei, Salmonella enterica
Protein: serovar Typhimurium, strain JE8312 [Salmonella enterica]
Natural substrates and products: ATP + adenosylcobyric acid + (R)-1-aminopropan-2-yl phosphate -> ADP + phosphate + adenosylcobinamide phosphate (the enzyme is involved in the cobinamide salvaging pathways in bacteria and archaea, phylogenetic correlation, overview) [Cereibacter sphaeroides, Halobacterium sp., Halobacterium sp. NRC-1]; ATP + adenosylcobyric acid + (R)-1-aminopropan-2-yl phosphate -> ADP + phosphate + adenosylcobinamide phosphate (the enzyme is involved in the the cobinamide salvaging pathways in bacteria and archaea, phylogenetic correlation, overview) [Methanosarcina mazei]; ATP + adenosylcobyric acid + (R)-1-aminopropan-2-yl phosphate -> ADP + phosphate + adenosylcobinamide phosphate (the enzyme is involved in the the cobinamide salvaging pathways in bacteria and archaea, Salmonella enterica serovar Typhimurium is unable to salvage cobinamide due to a lack of CbiZ, AdoCbi amidohydrolase, phylogenetic correlation, overview) [Salmonella enterica]; inactivation of cobD, encoding threonine-phosphate decarboxylase, EC 4.1.1.81, prevents salvaging of Cbi, because AdoCby is not converted to AdoCbi-P in the absence of aminopropanolphosphate, but addition of 1-amino-2-propanol to the medium can reverse the effect [Cereibacter sphaeroides, Methanosarcina mazei, Halobacterium sp., Halobacterium sp. NRC-1]
Substrates and products: ATP + adenosylcobyric acid + (R)-1-aminopropan-2-yl phosphate -> ADP + phosphate + adenosylcobinamide phosphate [Cereibacter sphaeroides, Salmonella enterica, Methanosarcina mazei, Halobacterium sp., Halobacterium sp. NRC-1]
Cofactors: ATP [Cereibacter sphaeroides, Salmonella enterica, Methanosarcina mazei, Halobacterium sp.]
Names used: AdoCbi-P synthetase [Cereibacter sphaeroides, Salmonella enterica, Methanosarcina mazei, Halobacterium sp.]; CbiB [Cereibacter sphaeroides, Salmonella enterica, Methanosarcina mazei, Halobacterium sp.]; CbiB synthetase [Cereibacter sphaeroides, Methanosarcina mazei, Halobacterium sp.]